Central modulation of pain
Central modulation of pain. Michael H. Ossipov, et al. J Clin Invest. 2010 Nov 1;120(11):3779-3787. PMC2964993, F1

Nociceptive inputs enter the spinal dorsal horn through primary afferent fibers that synapse onto transmission neurons. The projection fibers ascend through the contralateral spinothalamic tract. Ascending projections target the thalamus, and collateral projections also target mesencephalic nuclei, including the DRt, the RVM, and the midbrain PAG. Descending projections from the DRt are a critical component of the DNIC pathway. Rostral projections from the thalamus target areas that include cortical sites and the amygdala. The lateral capsular part of the CeA (“nociceptive amygdala”) receives nociceptive inputs from the brainstem and spinal cord. Inputs from the thalamus and cortex enter through the lateral (LA) and basolateral (BLA) amygdala. The CeA sends outputs to cortical sites and the thalamus, in which cognitive and conscious perceptions of pain are integrated. Descending pain modulation is mediated through projections to the PAG, which also receives inputs from other sites, including the hypothalamus (data not shown), and communicates with the RVM as well as other medullary nuclei that send descending projections to the spinal dorsal horn through the DLF. The noradrenergic locus coeruleus (LC) receives inputs from the PAG, communicates with the RVM, and sends descending noradrenergic inhibitory projections to the spinal cord. Antinociceptive and pronociceptive spinopetal projections from the RVM positively and negatively modulate nociceptive inputs and provide for an endogenous pain regulatory system. Ascending (red) and descending (green) tracts are shown schematically. Areas labeled “i–iv” in the small diagram correspond with labeled details of the larger diagram.
